Curated chemical-gene interactions, Comparative Toxicogenomics Database
Organism: Homo sapiens

The compound results in decreased expression of protein:
- BCL2, CSE1L (PMID 11064002)

The compound results in decreased activity of protein:
- ACHE (PMID 30905860)

The compound results in increased activity of protein:
- CASP3 (PMID 30905860)

Interactions in context:
- the compound inhibits the reaction [Metribolone results in increased activity of AR protein] (PMID 18324785)

Effects on cell and tissue processes:
- the compound results in increased apoptotic process, in Neurons, Cell Line, Tumor (PMID 30905860)
- the compound results in decreased cell population proliferation, in Neurons, Cell Line, Tumor (PMID 30905860)
- [the compound results in increased negative regulation of mitotic cell cycle] which results in increased G2/M transition of mitotic cell cycle, in Neurons, Cell Line, Tumor (PMID 30905860)
- the compound results in increased glutathione biosynthetic process, in Neurons, Cell Line, Tumor (PMID 30905860)
- [the compound results in increased glutathione biosynthetic process] which results in increased abundance of Glutathione, in Neurons, Cell Line, Tumor (PMID 30905860)
- [the compound results in increased negative regulation of mitotic cell cycle] which results in decreased mitotic G1 phase, in Neurons, Cell Line, Tumor (PMID 30905860)
- the compound results in increased negative regulation of mitotic cell cycle, in Neurons, Cell Line, Tumor (PMID 30905860)
- the compound results in increased reactive oxygen species biosynthetic process, in Neurons, Cell Line, Tumor (PMID 30905860)
- the compound affects regulation of mitochondrial membrane potential, in Neurons, Cell Line, Tumor, Mitochondria (PMID 30905860)

Compound: 2,3,5,6-tetrachlorohydroquinone (MeSH C044578)
